alpha-L-Rha-(1->2)-alpha-D-Gal-(1->3)-alpha-D-GlcNAc-PP-Und (cpd47312) in ModelSEED biochemistry

formula C75H123NO21P2, charge -2, mass 1436.738; SMILES CC(=O)N[C@H]1[C@@H](OP(=O)([O-])OP(=O)([O-])OC/C=C(/C)CC/C=C(/C)CC/C=C(/C)CC/C=C(/C)CC/C=C(/C)CC/C=C(/C)CC/C=C(/C)CC/C=C(/C)CC/C=C(\C)CC/C=C(\C)CCC=C(C)C)O[C@H](CO)[C@@H](O)[C@@H]1O[C@H]1O[C@H](CO)[C@H](O)[C@H](O)[C@H]1O[C@@H]1O[C@@H](C)[C@H](O)[C@@H](O)[C@H]1O; InChIKey KAKMHWLVLQFLOT-OUPSOTDHSA-L

Synonyms: alpha-L-rhamnopyranosyl-(1->2)-alpha-D-galactopyranosyl-(1->3)-N-acetyl-alpha-D-glucosaminyl-diphospho-ditrans,octacis-undecaprenol

MetaCyc CPD-23788

Formed in:
- dTDP-rhamnose + alpha-D-Gal-(1->3)-alpha-D-GlcNAc-diphospho-ditrans,octacis-undecaprenol <=> H+ + dTDP + alpha-L-Rha-(1->2)-alpha-D-Gal-(1->3)-alpha-D-GlcNAc-PP-Und (rxn57309)
Consumed in:
- dTDP-rhamnose + alpha-L-Rha-(1->2)-alpha-D-Gal-(1->3)-alpha-D-GlcNAc-PP-Und <=> H+ + dTDP + alpha-L-Rha-(1->2)-alpha-L-Rha-(1->2)-alpha-D-Gal-(1->3)-alpha-D-GlcNAc-PP-Und (rxn59054)